RHEA:49052: asperlicin C monooxygenase

Enzyme classification: EC 1.14.13.216, asperlicin C monooxygenase
Equation: asperlicin C + NADH + O2 + H(+) = asperlicin E + NAD(+) + H2O
Left side:
- asperlicin C: CHEBI:90904; formula C25H18N4O2, charge 0; SMILES O=C1N[C@@H](Cc2c[nH]c3ccccc23)c2nc3ccccc3c(=O)n2-c2ccccc21
- NADH [NADH(2−)]: CHEBI:57945; formula C21H27N7O14P2, charge -2; SMILES NC(=O)C1=CN([C@@H]2O[C@H](COP(=O)([O-])OP(=O)([O-])OC[C@H]3O[C@@H](n4cnc5c(N)ncnc54)[C@H](O)[C@@H]3O)[C@@H](O)[C@H]2O)C=CC1
- O2 [dioxygen]: CHEBI:15379; formula O2, charge 0; SMILES O=O
- H(+) [hydron]: CHEBI:15378; formula H, charge 1; SMILES [H+]
Right side:
- asperlicin E: CHEBI:90903; formula C25H18N4O3, charge 0; SMILES O=C1c2ccccc2-n2c(nc3ccccc3c2=O)[C@@H]2C[C@]3(O)c4ccccc4N[C@@H]3N12
- NAD(+) [NAD(1−)]: CHEBI:57540; formula C21H26N7O14P2, charge -1; SMILES NC(=O)c1ccc[n+]([C@@H]2O[C@H](COP(=O)([O-])OP(=O)([O-])OC[C@H]3O[C@@H](n4cnc5c(N)ncnc54)[C@H](O)[C@@H]3O)[C@@H](O)[C@H]2O)c1
- H2O [water]: CHEBI:15377; formula H2O, charge 0; SMILES O
Reaction SMILES (left to right): O=C1N[C@@H](C/C2=C/NC3=C2C=CC=C3)/C2=N/C3=C(C=CC=C3)C(=O)N2C2=C1C=CC=C2.NC(=O)C1=CN([C@@H]2O[C@H](COP(=O)([O-])OP(=O)([O-])OC[C@H]3O[C@@H](N4C=NC5=C4N=CN=C5N)[C@H](O)[C@@H]3O)[C@@H](O)[C@H]2O)C=CC1.O=O.[H+]>>[H][C@]12NC3=C(C=CC=C3)[C@@]1(O)C[C@H]1C3=NC4=C(C=CC=C4)C(=O)N3C3=C(C=CC=C3)C(=O)N12.NC(=O)C1=CC=C[N+]([C@@H]2O[C@H](COP(=O)([O-])OP(=O)([O-])OC[C@H]3O[C@@H](N4C=NC5=C4N=CN=C5N)[C@H](O)[C@@H]3O)[C@@H](O)[C@H]2O)=C1.[H]O[H]
Status: approved, chemically balanced.
Cross-references: MetaCyc RXN-15799; KEGG R11156

Enzymes curated in Swiss-Prot (1 proteins, 1 organisms):
- Petromyces alliaceus (Aspergillus alliaceus): aspB, Asperlicin C monooxygenase aspB (P0DOW1; experimental; PMID:23030663)

Literature: PMID:23030663
